Organism: Methylibium petroleiphilum (strain ATCC BAA-1232 / LMG 22953 / PM1)

Sub-pathway: riboflavin from 2-hydroxy-3-oxobutyl phosphate and 5-amino-6-(D-ribitylamino)uracil
Step 1 of 2: 6,7-dimethyl-8-ribityllumazine synthase, gene ribH (Mpe_A2948), UniProt A2SK12, EC 2.5.1.78
  (2S)-2-hydroxy-3-oxobutyl phosphate + 5-amino-6-(D-ribitylamino)uracil = 6,7-dimethyl-8-(1-D-ribityl)lumazine + phosphate + 2 H2O + H(+) [RHEA:26152]
  Evidence for the pathway: by sequence model

Pathway: riboflavin biosynthesis (cofactor biosynthesis) in Methylibium petroleiphilum (strain ATCC BAA-1232 / LMG 22953 / PM1).
